Curated chemical-gene interactions, Comparative Toxicogenomics Database
Organism: Rattus norvegicus

Effects on cell and tissue processes:
- the compound results in increased negative regulation of cell population proliferation, in Neuroglia, Cell Line, Tumor (PMID 32668280)

Compound: BGP 15 (MeSH C405586)
